Reaction: 8-methyl-3-hydroxy-nonanoyl-ACP (MNXM1092017) = 8-methyl-trans-non-2-enoyl-ACP (MNXM1092023) + H2O (WATER)
Not balanced or not checked.
Compounds:
- 8-methyl-3-hydroxy-nonanoyl-ACP (MNXM1092017; biggM:8m3hnACP)
- 8-methyl-trans-non-2-enoyl-ACP (MNXM1092023; biggM:8mtn2eACP)
- H2O (WATER; mnx:WATER), H2O, charge 0, SMILES [H]O[H]

The same reaction in each source database:
- BiGG: H2O H2O + 8-methyl-trans-non-2-enoyl-ACP = 8-methyl-3-hydroxy-nonanoyl-ACP

Names: 8-methyl-3-hydroxy-nonanoyl-ACP hydro-lyase

Source identifiers: BiGG 8M3HNAHL
MetaNetX MNXR154141
